FAM120B: pathway-derived functional interactions
Reactome functional interaction network. Organism: Homo sapiens.

- FAM120B acts on and is inhibited (-) by [activation, inhibition] TGFB1, TNF, WNT1, WNT10B.
- FAM120B inhibits (-) and is acted on by [activation, inhibition, same reaction] CEBPA.
- FAM120B is functionally linked, without direction, to [same complex, same reaction, shared input] CREBBP, HELZ2, MED1, NCOA1, NCOA2, RXRA.
- FAM120B is functionally linked, without direction, to [same complex, shared input] CCNC, CDK19, CDK8, EP300, MED10, MED11, MED12, MED13, MED13L, MED14, MED15, MED16, MED17, MED18, MED19, MED20, MED21, MED22, MED23, MED24, MED25, MED26, MED27, MED28, MED29, MED30, MED31, MED4, MED6, MED7, MED8, MED9, NCOA3, PPARG, PPARGC1A, THRAP3.
- FAM120B is functionally linked, without direction, to [same reaction] CARM1, CCND3, CDK4, CEBPB, CHD9, EBF1, NCOA6, PPARA, SMARCD3, TBL1X, TBL1XR1, TGS1.
- FAM120B is functionally linked, without direction, to [shared input] FABP4, HDAC3, NCOR1, NCOR2.